Automatic matches of the figure's words to Homo sapiens gene names (unchecked): CD55, CD46, FH, C4A, C3, C2, MASP1, MASP2, C5, CD59, C7, IL13, IL1B

Caption: The overview of complement cascade activation and targets of inhibitors. As depicted in the complement cascade (blue dotted line frame), the classical and MBL pathway split the C3 into C3a and C3b by C3 convertase C4b2a, whereas the alternative pathway cleave C3 to C3a and C3b by another C3 convertase C3bBb, in which C3b can initiate an alternative pathway via amplification loop. The C5 convertase is formed by C3b binding to C3 convertase (C4b2a or C3bBb) and then catalyze C5 into C5a and C5b, the latter of which further triggers the formation of MAC by sequentially assembling C6, C7, C8, and multi-C9. The indicated complement regulatory proteins, including Crry, FH, CD55, CD46, and CD59, restrict complement activation at different stages. Notably, C5 can also be cleaved by other serine proteases such as thrombin in a C3-independent manner. The C3a and C5a are potent anaphylatoxins by interacting with their receptors C3aR or C5aR/C5L2, respectively. The complement activation contributes to the pathogenesis of renal IRI via the effectors of C3b, anaphylatoxins C3a/C5a, and MAC. Therefore, a deficiency of the complement components C3 (, , ), C5 (, ), C6 (), or FB (, ) alleviates renal IRI; in contrast, a deficiency of CD55, CD59, Crry, or FH (–, ), exacerbates renal IRI. In addition, the loss of C3aR and/or C5aR also protects mice from renal IRI (, ). However, the role of C5L2 is still controversial (, ). In this study, we further demonstrated that the deficiency of FB, C3, C4, C5, C5aR1, or C6 alleviates murine renal IRI, whereas the deficiency of C5aR2 fails to affect IRI determined by detecting complement activation, renal function, tubular epithelial apoptosis, and cytokine production (green dotted line frame). In addition, a targeted complement inhibitor CRIg/FH potently protects the kidney from IRI, probably via PI3K/AKT activation because a PI3K inhibitor duvelisib almost abrogates the renoprotective role of CRIg/FH. Therefore, this finding reveals the positive feedback between complement activation and renal IRI and further suggests the candidate drugs for IRI prevention/treatment, such as CRIg/FH and PI3K/AKT agonists.
Paper: Complement Inhibitor CRIg/FH Ameliorates Renal Ischemia Reperfusion Injury via Activation of PI3K/AKT Signaling. Chao Hu, et al. J Immunol. 2018 Dec 15;201(12):3717-3730. PMC6287101, FIGURE 7
Pathway figure: Overview of complement cascade activation and targets of inhibitors
